A KEGG ortholog group

The ortholog described above: countin
KEGG ortholog K29045
Symbol: CTN
